Relations of Homo sapiens D-alpha-amino acid in HumanCyc, through Pathway Commons
Pathway Commons derived these pairs by rule from the database's reactions. Any PMIDs belong to those reactions, and may not test the pair.

D-alpha-amino acid is used to produce 2-oxo monocarboxylic acid; ammonium; hydrogen peroxide.